Organism: Homo sapiens
Source: CellTypist, cell subtype

Members (5):
1. BATF3, CADM1, CLEC9A, TRBV10-2, TRBV11-3

Category: DC1